RecQ protein-like (DNA helicase Q1-like) (gene RECQL, UniProt A0JN36, BMDBP00559)

Organism: Bos taurus
Type: enzyme
General function: Involved in ATP binding

Associated metabolites:
trans-Aconitic acid